Aicda (MGI:MGI:1342279)
Organism: Mus musculus
Type: Gene Ontology causal activity model

Annotated activities:
- Aicda has cytidine deaminase activity [direct assay: PMID 10373455]
- Aicda acts causally upstream of or within defense response to bacterium [genetic interaction: PMID 14766966]
- Aicda acts causally upstream of or within isotype switching (occurs in mature B cell) [mutant phenotype: PMID 17713479]
- Aicda acts causally upstream of or within cellular response to lipopolysaccharide [mutant phenotype: PMID 18762567]
Other statements:
- Aicda (located in nucleus) [curator inference: PMID 17713479]